Reaction: 2 Phosphatidylglycerol ditetradecanoyl = cardiolipin tetratetradecanoyl + glycerol
Not balanced or not checked.
Compounds:
- Phosphatidylglycerol ditetradecanoyl (MNXM145672; seedM:cpd15536)
- cardiolipin tetratetradecanoyl (MNXM148127; seedM:cpd15426)
- glycerol (MNXM89612; chebi:17754), C3H8O3, charge 0, SMILES OCC(O)CO

The same reaction in each source database:
- ModelSEED: 2 Phosphatidylglycerol ditetradecanoyl = Glycerol + cardiolipin tetratetradecanoyl

Names: cardiolipin synthase (periplasmic, n-C14:0); CLPNS140pp; cardiolipin synthase (n-C14:0)

Source identifiers: ModelSEED rxn08227
MetaNetX MNXR135751
